cod (ZFIN:ZDB-GENE-070427-11)
GO-CAM causal activity model. Organism: Danio rerio.

Annotated activities:
- ZDB-GENE-070427-11 acts causally upstream of or within inner ear morphogenesis [PMID 17574823]
- ZDB-GENE-070427-11 acts causally upstream of or within otolith morphogenesis [PMID 17574823]